# References for The Long Chain Fatty Acid Translocase (lcFAT) Family (TC 9.B.39)

Akachar, J., C. Etchebest, R. El Jaoudi, and A. Ibrahimi. (2021). The computational analyses, molecular dynamics of fatty-acid transport mechanism to the CD36 receptor. Sci Rep 11: 23207.
Bandara, S., A. Saadane, T. Shen, D. Yakovleva, R. Banerjee, Y. Zhang, J.M. Brown, and J. von Lintig. (2025). Distinct pathways for the absorption and metabolism of β-carotene and zeaxanthin in the mouse intestine. J Lipid Res 100758. [Epub: Ahead of Print]
Bartosch, B., A. Vitelli, C. Granier, C. Goujon, J. Dubuisson, S. Pascale, E. Scarselli, R. Cortese, A. Nicosia, and F.L. Cosset. (2003). Cell entry of hepatitis C virus requires a set of co-receptors that include the CD81 tetraspanin and the SR-B1 scavenger receptor. J. Biol. Chem. 278: 41624-41630.
Benton, R., K.S. Vannice, and L.B. Vosshall. (2007). An essential role for a CD36-related receptor in pheromone detection in Drosophila. Nature 450: 289-293.
Berkovic, S.F., L.M. Dibbens, A. Oshlack, J.D. Silver, M. Katerelos, D.F. Vears, R. Lüllmann-Rauch, J. Blanz, K.W. Zhang, J. Stankovich, R.M. Kalnins, J.P. Dowling, E. Andermann, F. Andermann, E. Faldini, R. D''Hooge, L. Vadlamudi, R.A. Macdonell, B.L. Hodgson, M.A. Bayly, J. Savige, J.C. Mulley, G.K. Smyth, D.A. Power, P. Saftig, and M. Bahlo. (2008). Array-based gene discovery with three unrelated subjects shows SCARB2/LIMP-2 deficiency causes myoclonus epilepsy and glomerulosclerosis. Am J Hum Genet 82: 673-684.
Biswas, S., D. Gao, J.B. Altemus, U.R. Rekhi, E. Chang, M. Febbraio, T.V. Byzova, and E.A. Podrez. (2021). Circulating CD36 is increased in hyperlipidemic mice: Cellular sources and triggers of release. Free Radic Biol Med 168: 180-188.
Blankenburg, S., S. Cassau, and J. Krieger. (2019). The expression patterns of SNMP1 and SNMP2 underline distinct functions of two CD36-related proteins in the olfactory system of the tobacco budworm Heliothis virescens. Cell Tissue Res 378: 485-497.
Chen, Q., L. Wang, H. Song, W. Xing, J. Shi, Y. Li, Z. Wang, J. Chen, N. Xie, and W. Zhao. (2023). Deficiency of SR-B1 reduced the tumor load of colitis-induced or APC -induced colorectal cancer. Cancer Med. [Epub: Ahead of Print]
Cifarelli, V. and N.A. Abumrad. (2018). Intestinal CD36 and Other Key Proteins of Lipid Utilization: Role in Absorption and Gut Homeostasis. Compr Physiol 8: 493-507.
Coburn, C.T., F.F. Knapp, Jr., M. Febraio, A.L. Beets, R.L. Silverstein and N. Abumrad (2000). Defective uptake and utilization of long chain fatty acids in muscle and adipose tissues of CD36 knockout mice. J. Biol. Chem. 275: 32523-32529.
Costa Mendonça-Natividade, F., C. Duque Lopes, R. Ricci-Azevedo, A. Sardinha-Silva, C. Figueiredo Pinzan, A.C. Paiva Alegre-Maller, L. L Nohara, A. B Carneiro, A. Panunto-Castelo, I. C Almeida, and M.C. Roque-Barreira. (2019). Receptor Heterodimerization and Co-Receptor Engagement in TLR2 Activation Induced by MIC1 and MIC4 from. Int J Mol Sci 20:.
Duttaroy, A.K. (2009). Transport of fatty acids across the human placenta: a review. Prog Lipid Res 48: 52-61.
Fujimoto, K., S. Uchida, R.N.S. Amen, Y. Ishii, Y. Tanaka, and Y. Hirota. (2020). Lysosomal integral membrane protein LGP85 (LIMP-2) is ubiquitinated at the N-terminal cytoplasmic domain. Biochem. Biophys. Res. Commun. [Epub: Ahead of Print]
Glatz, J.F. and J.J. Luiken. (2017). From fat to FAT (CD36/SR-B2): Understanding the regulation of cellular fatty acid uptake. Biochimie 136: 21-26.
Glatz, J.F.C. and J.J.F.P. Luiken. (2018). Dynamic role of the transmembrane glycoprotein CD36 (SR-B2) in cellular fatty acid uptake and utilization. J Lipid Res. [Epub: Ahead of Print]
Glatz, J.F.C., J.J.F.P. Luiken, and M. Nabben. (2020). CD36 (SR-B2) as a Target to Treat Lipid Overload-Induced Cardiac Dysfunction. J Lipid Atheroscler 9: 66-78.
Glatz, J.F.C., M. Nabben, and J.J.F.P. Luiken. (2022). CD36 (SR-B2) as master regulator of cellular fatty acid homeostasis. Curr Opin Lipidol 33: 103-111.
Gomez-Diaz, C., B. Bargeton, L. Abuin, N. Bukar, J.H. Reina, T. Bartoi, M. Graf, H. Ong, M.H. Ulbrich, J.F. Masson, and R. Benton. (2016). A CD36 ectodomain mediates insect pheromone detection via a putative tunnelling mechanism. Nat Commun 7: 11866.
Harasim, E., A. Kalinowska, A. Chabowski, and T. Stepek. (2008). [The role of fatty-acid transport proteins (FAT/CD36, FABPpm, FATP) in lipid metabolism in skeletal muscles]. Postepy Hig Med Dosw (Online) 62: 433-441.
He, S., G. Dong, and C. Sheng. (2025). Strategies for Precise Modulation of Protein Degradation. Acc Chem Res 58: 1236-1248.
Hou, F., T. Liu, Q. Wang, Y. Liu, C. Sun, and X. Liu. (2017). Identification and characterization of two Croquemort homologues in penaeid shrimp Litopenaeus vannamei. Fish Shellfish Immunol 60: 1-5.
Huang, W., R. Li, J. Zhang, Y. Cheng, D.P. Ramakrishnan, and R.L. Silverstein. (2023). A CD36 transmembrane domain peptide interrupts CD36 interactions with membrane partners on macrophages and inhibits atherogenic functions. Transl Res 254: 68-76.
Jay, A.G. and J.A. Hamilton. (2016). The enigmatic membrane fatty acid transporter CD36: New insights into fatty acid binding and their effects on uptake of oxidized LDL. Prostaglandins Leukot Essent Fatty Acids. [Epub: Ahead of Print]
Jay, A.G., J.R. Simard, N. Huang, and J.A. Hamilton. (2020). SSO and other inhibitors of putative fatty acid (FA) transport do not affect FA transport but disrupt FA metabolism. J Lipid Res. [Epub: Ahead of Print]
Jia, Y., Y. Zhu, R. Wang, Q. Ye, D. Xu, W. Zhang, Y. Zhang, G. Shan, and L. Zhu. (2023). Novel insights into the mediating roles of cluster of differentiation 36 in transmembrane transport and tissue partition of per- and polyfluoroalkyl substances in mice. J Hazard Mater 442: 130129.
Jin, J., Y. Wu, J. Chen, Y. Shen, L. Zhang, H. Zhang, L. Chen, H. Yuan, H. Chen, W. Zhang, and X. Luan. (2020). The peptide PROTAC modality: a novel strategy for targeted protein ubiquitination. Theranostics 10: 10141-10153.
Jin, X., T.S. Ha, and D.P. Smith. (2008). SNMP is a signaling component required for pheromone sensitivity in Drosophila. Proc. Natl. Acad. Sci. USA 105: 10996-11001.
Knipper, M., C. Claussen, L. Rüttiger, U. Zimmermann, R. Lüllmann-Rauch, E.L. Eskelinen, J. Schröder, M. Schwake, and P. Saftig. (2006). Deafness in LIMP2-deficient mice due to early loss of the potassium channel KCNQ1/KCNE1 in marginal cells of the stria vascularis. J. Physiol. 576: 73-86.
Lee, S., S. Tsuzuki, T. Amitsuka, D. Masuda, S. Yamashita, and K. Inoue. (2017). CD36 involvement in the olfactory perception of oleic aldehyde, an odour-active volatile compound, in mice. Biomed Res 38: 207-213.
Liao, X., S. Yan, J. Li, C. Jiang, S. Huang, S. Liu, X. Zou, G. Zhang, J. Zou, and Q. Liu. (2022). CD36 and Its Role in Regulating the Tumor Microenvironment. Curr Oncol 29: 8133-8145.
Ligorio, F., S. Di Cosimo, P. Verderio, C.M. Ciniselli, S. Pizzamiglio, L. Castagnoli, M. Dugo, B. Galbardi, R. Salgado, S. Loi, S. Michiels, T. Triulzi, E. Tagliabue, S. El-Abed, M. Izquierdo, E. de Azambuja, P. Nuciforo, J. Huober, L. Moscetti, W. Janni, M.A. Coccia-Portugal, P.A. Corsetto, A. Belfiore, D. Lorenzini, M.G. Daidone, A. Vingiani, L. Gianni, S.M. Pupa, G. Bianchini, G. Pruneri, and C. Vernieri. (2022). Predictive role of CD36 expression in HER2-positive breast cancer patients receiving neoadjuvant trastuzumab. J Natl Cancer Inst. [Epub: Ahead of Print]
Liu, K., Y. Xu, Y. Wang, S. Wei, D. Feng, Q. Huang, S. Zhang, and Z. Liu. (2016). Developmental expression and immune role of the class B scavenger receptor cd36 in zebrafish. Dev Comp Immunol 60: 91-95.
Liu, X., J. Zhang, Z. Chen, J. Xiao, A. Zhou, Y. Fu, and Y. Cao. (2023). Cluster-determinant 36 (CD36) mediates intestinal absorption of dietary astaxanthin and affects its secretion. Food Res Int 173: 113328.
Luiken, J.J., D. Chanda, M. Nabben, D. Neumann, and J.F. Glatz. (2016). Post-translational modifications of CD36 (SR-B2): Implications for regulation of myocellular fatty acid uptake. Biochim. Biophys. Acta. 1862: 2253-2258.
Maunder, E., J.A. Rothschild, A.M. Fritzen, A.B. Jordy, B. Kiens, M.J. Brick, W.B. Leigh, W.L. Chang, and A.E. Kilding. (2023). Skeletal muscle proteins involved in fatty acid transport influence fatty acid oxidation rates observed during exercise. Pflugers Arch 475: 1061-1072.
May, S.C. and D. Sahoo. (2022). A short amphipathic alpha helix in scavenger receptor BI facilitates bidirectional HDL-cholesterol transport. J. Biol. Chem. 298: 102333.
Michelakakis, H., G. Xiromerisiou, E. Dardiotis, M. Bozi, D. Vassilatis, P.M. Kountra, G. Patramani, M. Moraitou, D. Papadimitriou, E. Stamboulis, L. Stefanis, E. Zintzaras, and G.M. Hadjigeorgiou. (2012). Evidence of an association between the scavenger receptor class B member 2 gene and Parkinson''s disease. Mov Disord 27: 400-405.
Orlowski, S., C. Coméra, F. Tercé, and X. Collet. (2007). Lipid rafts: dream or reality for cholesterol transporters? Eur Biophys. J. 36: 869-885.
Ou, M., R. Huang, Q. Luo, L. Xiong, K. Chen, and Y. Wang. (2019). Characterisation of scavenger receptor class B type 1 in rare minnow (Gobiocypris rarus). Fish Shellfish Immunol 89: 614-622.
Proudfoot, S.C. and D. Sahoo. (2019). Proline Residues in Scavenger Receptor-BI''s C-terminal Region Support Efficient Cholesterol Transport. Biochem. J. [Epub: Ahead of Print]
Reboul, E. (2022). Proteins involved in fat- soluble vitamin and carotenoid transport across the intestinal cells: New insights from the past decade. Prog Lipid Res 101208. [Epub: Ahead of Print]
Rudnik, S., S. Heybrock, E. Coyaud, Z. Xu, D. Neculai, B. Raught, V. Oorschot, C. Heus, J. Klumperman, and P. Saftig. (2024). The lysosomal lipid transporter LIMP-2/SCARB2 is part of lysosome-endoplasmic reticulum STARD3-VAPB-dependent contact sites. J Cell Sci. [Epub: Ahead of Print]
Sakane, H., J. Urabe, S. Nakahira, K. Hino, N. Miyata, and K. Akasaki. (2020). Involvement of lysosomal integral membrane protein-2 in the activation of autophagy. Biochem. Biophys. Res. Commun. [Epub: Ahead of Print]
Sakudoh, T., S. Kuwazaki, T. Iizuka, J. Narukawa, K. Yamamoto, K. Uchino, H. Sezutsu, Y. Banno, and K. Tsuchida. (2013). CD36 homolog divergence is responsible for the selectivity of carotenoid species migration to the silk gland of the silkworm Bombyx mori. J Lipid Res 54: 482-495.
Sakudoh, T., T. Iizuka, J. Narukawa, H. Sezutsu, I. Kobayashi, S. Kuwazaki, Y. Banno, A. Kitamura, H. Sugiyama, N. Takada, H. Fujimoto, K. Kadono-Okuda, K. Mita, T. Tamura, K. Yamamoto, and K. Tsuchida. (2010). A CD36-related transmembrane protein is coordinated with an intracellular lipid-binding protein in selective carotenoid transport for cocoon coloration. J. Biol. Chem. 285: 7739-7751.
Schwenk, R.W., G.P. Holloway, J.J. Luiken, A. Bonen, and J.F. Glatz. (2010). Fatty acid transport across the cell membrane: regulation by fatty acid transporters. Prostaglandins Leukot Essent Fatty Acids 82: 149-154.
Smith, J., X. Su, R. El-Maghrabi, P.D. Stahl, and N.A. Abumrad. (2008). Opposite regulation of CD36 ubiquitination by fatty acids and insulin: effects on fatty acid uptake. J. Biol. Chem. 283: 13578-13585.
Steinberg, G.R., D.J. Dyck, J. Calles-Escandon, N.N. Tandon, J.J.F.P. Luiken, J.F.C. Glatz, and A. Bonen. (2002). Chronic leptin administration decreases fatty acid uptake and fatty acid transporters in rat skeletal muscle. J. Biol. Chem. 277: 8854-8860.
Tang, Z., Y. Xu, Y. Tan, H. Shi, P. Jin, Y. Li, J. Teng, H. Liu, H. Pan, Q. Hu, X. Cheng, J. Ye, Y. Su, Y. Sun, J. Meng, Z. Zhou, H. Chi, X. Wang, J. Liu, Y. Lu, F. Liu, J. Dai, C. Yang, S. Chen, and T. Liu. (2023). CD36 mediates SARS-CoV-2-envelope-protein-induced platelet activation and thrombosis. Nat Commun 14: 5077.
Tran, T.T., H. Poirier, L. Clément, F. Nassir, M.M. Pelsers, V. Petit, P. Degrace, M.C. Monnot, J.F. Glatz, N.A. Abumrad, P. Besnard, and I. Niot. (2011). Luminal lipid regulates CD36 levels and downstream signaling to stimulate chylomicron synthesis. J. Biol. Chem. 286: 25201-25210.
Tsuzuki, S., M. Yamasaki, Y. Kozai, T. Sugawara, Y. Manabe, K. Inoue, and T. Fushiki. (2017). Assessment of direct interaction between CD36 and an oxidized glycerophospholipid species. J Biochem 162: 163-172.
Tsuzuki, S., T. Amitsuka, T. Okahashi, Y. Kimoto, and K. Inoue. (2017). A Search for CD36 Ligands from Flavor Volatiles in Foods with an Aldehyde Moiety: Identification of Saturated Aliphatic Aldehydes with 9-16 Carbon Atoms as Potential Ligands of the Receptor. J Agric Food Chem 65: 6647-6655.
Tsuzuki, S., Y. Kimoto, K. Marui, S. Lee, K. Inoue, and T. Sasaki. (2022). Application of a novel fluorescence intensity assay: identification of distinct fatty acetates as volatile compounds that bind specifically to amino acid region 149-168 of a transmembrane receptor CD36. Biosci. Biotechnol. Biochem. 86: 509-518.
Wade, G., A. McGahee, J.M. Ntambi, and J. Simcox. (2021). Lipid Transport in Brown Adipocyte Thermogenesis. Front Physiol 12: 787535.
Wang, J. and Y. Li. (2019). CD36 tango in cancer: signaling pathways and functions. Theranostics 9: 4893-4908.
Wei, P., F.D. Sun, L.M. Zuo, J. Qu, P. Chen, L.D. Xu, and S.Z. Luo. (2017). Critical residues and motifs for homodimerization of the first transmembrane domain of the plasma membrane glycoprotein CD36. J. Biol. Chem. 292: 8683-8693.
Wingen, A., P. Carrera, O. Ekaterini Psathaki, A. Voelzmann, A. Paululat, and M. Hoch. (2017). Debris buster is a Drosophila scavenger receptor essential for airway physiology. Dev Biol. [Epub: Ahead of Print]
Xu, S., A. Jay, K. Brunaldi, N. Huang, and J.A. Hamilton. (2013). CD36 Enhances Fatty Acid Uptake by Increasing the Rate of Intracellular Esterification but Not Transport across the Plasma Membrane. Biochemistry 52: 7254-7261.
Yang, R., Q. Liu, and M. Zhang. (2022). The Past and Present Lives of the Intraocular Transmembrane Protein CD36. Cells 12:.
Yu, H. (2022). HDL and Scavenger Receptor Class B Type I (SRBI). Adv Exp Med Biol 1377: 79-93.
Zanoni, P., S.A. Khetarpal, D.B. Larach, W.F. Hancock-Cerutti, J.S. Millar, M. Cuchel, S. DerOhannessian, A. Kontush, P. Surendran, D. Saleheen, S. Trompet, J.W. Jukema, A. De Craen, P. Deloukas, N. Sattar, I. Ford, C. Packard, A.a. Majumder, D.S. Alam, E. Di Angelantonio, G. Abecasis, R. Chowdhury, J. Erdmann, B.G. Nordestgaard, S.F. Nielsen, A. Tybjærg-Hansen, R.F. Schmidt, K. Kuulasmaa, D.J. Liu, M. Perola, S. Blankenberg, V. Salomaa, S. Männistö, P. Amouyel, D. Arveiler, J. Ferrieres, M. Müller-Nurasyid, M. Ferrario, F. Kee, C.J. Willer, N. Samani, H. Schunkert, A.S. Butterworth, J.M. Howson, G.M. Peloso, N.O. Stitziel, J. Danesh, S. Kathiresan, D.J. Rader, , , and. (2016). Rare variant in scavenger receptor BI raises HDL cholesterol and increases risk of coronary heart disease. Science 351: 1166-1171.
Zeng, S., F. Wu, M. Chen, Y. Li, M. You, Y. Zhang, P. Yang, L. Wei, X.Z. Ruan, L. Zhao, and Y. Chen. (2022). Inhibition of Fatty Acid Translocase (FAT/CD36) Palmitoylation Enhances Hepatic Fatty Acid β-Oxidation by Increasing Its Localization to Mitochondria and Interaction with Long-Chain Acyl-CoA Synthetase 1. Antioxid Redox Signal 36: 1081-1100.
Zhan, Z., H. Ren, and M.L. Peng. (2017). [Role of CD36 in nonalcoholic fatty liver disease]. Zhonghua Gan Zang Bing Za Zhi 25: 953-956.
Zhang, J., Y. Wang, C. Chen, X. Liu, X. Liu, and Y. Wu. (2025). Downregulation of CD36 alleviates IgA nephropathy by promoting autophagy and inhibiting extracellular matrix accumulation in mesangial cells. Int Immunopharmacol 144: 113672.
Zhang, J., Z. Chen, Y. Lao, X. Pan, X. Zhang, J. Xiao, L. He, Y. Cao, and X. Liu. (2024). Cluster of Differentiation 36 (CD36) Preferentially Mediates Intestinal Absorption of Dietary -Astaxanthin and Especially 9--Isomer via Higher Binding Affinity. J Agric Food Chem 72: 16287-16297.
Zhang, W., R. Chen, T. Yang, N. Xu, J. Chen, Y. Gao, and R.A. Stetler. (2017). Fatty acid transporting proteins: Roles in brain development, aging, and stroke. Prostaglandins Leukot Essent Fatty Acids. [Epub: Ahead of Print]
Zhao, J., Z. Zhi, C. Wang, H. Xing, G. Song, X. Yu, Y. Zhu, X. Wang, X. Zhang, and Y. Di. (2017). Exogenous lipids promote the growth of breast cancer cells via CD36. Oncol Rep. [Epub: Ahead of Print]